(9H-fluoren-9-yl)methyl(1-((6-(tert-butoxycarbonyl)amino-1-((4-methyl-2-oxo-1,2-dihydroquinolin-7-yl)amino)-1-oxohexan-2-yl)amino)-3-cyclohexyl-1-oxopropan-2-yl)carbamate
Rattus norvegicus, Comparative Toxicogenomics Database, MeSH C552254

Interactions in context:
- (9H-fluoren-9-yl)methyl(1-((6-(tert-butoxycarbonyl)amino-1-((4-methyl-2-oxo-1,2-dihydroquinolin-7-yl)amino)-1-oxohexan-2-yl)amino)-3-cyclohexyl-1-oxopropan-2-yl)carbamate promotes the reaction [GAL protein results in increased activity of GALR2 protein] (PMID 20660766)
